Decrease of neuronal network function leads to human amyotrophic lateral sclerosis (ALS)
Key event relationship 3768, AOP-Wiki
Upstream event: Decrease of neuronal network function
Downstream event: human amyotrophic lateral sclerosis (ALS)

Part of:
- Increase in reactive oxygen species (ROS) leading to human amyotrophic lateral sclerosis (ALS) (AOP 636)